19-Hydroxy-PGE2
Organism: Homo sapiens

Receptors in cell-cell communication lists:
- PTGER2 (Prostaglandin E2 receptor EP2 subtype): listed by MetaLinksDB; metabolite activation; metabolite binding; score 833